Hs6st2 (MGI:MGI:1354959)
Organism: Mus musculus
Type: Gene Ontology causal activity model

Annotated activities:
- Hs6st2 has heparan sulfate 6-sulfotransferase activity [direct assay: PMID 10644753]
- Hs6st2 acts causally upstream of or within heparan sulfate proteoglycan biosynthetic process [direct assay: PMID 10644753]